EC 4.1.3.22: citramalate lyase (BRENDA)
Reaction: (2S)-2-hydroxy-2-methylbutanedioate = acetate + pyruvate
Class: Lyases > Carbon-carbon lyases > Oxo-acid-lyases
Synonyms: (+)-citramalate pyruvate-lyase, (S)-citramalate lyase, CimA, citramalate lyase, citramalate synthase, citramalate synthetase, citramalic synthase, citramalic-condensing enzyme, CMS, GSU1798, lyase, citramalate
BRENDA pathways: glutamate and glutamine metabolism
KEGG pathways: C5-Branched dibasic acid metabolism
MetaCyc pathways: L-glutamate degradation VI (to pyruvate)

Protein in Clostridium tetanomorphum: studied in [Barker 1967, Barker 1969, Buckel 1976, Dimroth 1977a, Dimroth 1977b, Buckel 1975]
Reaction and mechanism in Clostridium tetanomorphum: (2S)-2-hydroxy-2-methylbutanedioate = acetate + pyruvate (reversible nucleophilic addition of acetyl thioester to carbonyl groups with inversion of congfiguration) [Buckel 1975]
Natural substrates and products in Clostridium tetanomorphum: the enzyme is involved in the fermentation of glutamate [Buckel 1975]
Substrates and products in Clostridium tetanomorphum: acetate + pyruvate -> (+)-citramalate [Barker 1967, Barker 1969, Buckel 1976]; citramalate -> acetate + pyruvate [Barker 1967, Barker 1969, Dimroth 1977b, Buckel 1975]; citramalate -> acetate + pyruvate ((+)-citramalate) [Buckel 1976]; citramalate -> acetate + pyruvate (the alpha-subunit catalyzes the formation of acetyl-CoA and citramalate. The beta-subunit catalyzes the cleavage of (3S)-citramalyl-thio-acyl carrier protein lyase) [Dimroth 1977a]
Metals and ions in Clostridium tetanomorphum: Mg2+ (or an equivalent divalent cation is required) [Barker 1967, Barker 1969]; Co2+ (Mn2+, Mg2+ or Co2+ required) [Barker 1969]; Mg2+ (Km for MgCl2: 0.1 mM) [Barker 1969]; Mn2+ (Mn2+, Mg2+ or Co2+ required) [Barker 1969]
Activators (+) in Clostridium tetanomorphum: the enzyme contains acetyl thioester residues which play the central role in the catalytic mechanism [Buckel 1976]; dephospho-CoA (bound in phosphodiester linkage to Ser and glycosidically to the 2' or 3'-hydroxyl group of ribose of dephospho-CoA) [Dimroth 1977b]
Inhibitors (-) in Clostridium tetanomorphum: Ca2+ (1 mM) [Barker 1967, Barker 1969]; diphosphate [Barker 1967, Barker 1969]; EDTA [Barker 1967, Barker 1969]; Fe2+ (1 mM) [Barker 1967, Barker 1969]; iodoacetate [Buckel 1976]
KM in Clostridium tetanomorphum: 0.6 mM for (+)-citramalate [Barker 1967, Barker 1969]
Subunits in Clostridium tetanomorphum: oligomer (6 * 53000-56000, alpha, + 6 * 33000-36000, beta, + 6 * 10000-12000, gamma, SDS-PAGE) [Buckel 1976]; oligomer (the alpha-subunit represents an acetyl-thio-acyl carrier protein:citramalate acyl carrier protein transferase and the beta-subunit a (3S)-citramalyl-thio-acyl carrier protein lyase) [Dimroth 1977a]
Molecular weight in Clostridium tetanomorphum: 520000-580000 Da (gel filtration, sucrose density gradient centrifugation) [Buckel 1976]
pH optimum in Clostridium tetanomorphum: 7.3-7.5 (50 mM potassium phosphate buffer) [Barker 1967]; 8-8.2 (Tris-HCl buffer) [Barker 1967]
pH range in Clostridium tetanomorphum: 6-8 (pH 6.0: 52% of maximal activity, pH 8.0: 77% of maximal activity, in 50 mM potassium phosphate buffer) [Barker 1967]
Storage in Clostridium tetanomorphum: -20°C, enzyme concentration 10 mg/ml, 0.1 M phoshate, pH 7.4, 1.0 mM MgCl2, stable for at least 6 months [Buckel 1976]

Protein in Geobacter sulfurreducens: studied in [Risso 2008]
Natural substrates and products in Geobacter sulfurreducens: acetate + pyruvate -> citramalate (citramalate synthase appears to have a high affinity for pyruvate, with 52.5% +/- 4.9% of the activity remaining when the pyruvate concentration is reduced from 1 mM to 0.1 mM) [Risso 2008]
Substrates and products in Geobacter sulfurreducens: citramalate -> 2-oxobutanoate + ? [Risso 2008]
Specific activity in Geobacter sulfurreducens: enzymatic activity in mutant strain DLCR5 (tdcB::Kn), a threonine ammonia-lyase knockout mutant (EC 4.3.1.19), is 0.0051 micromol/min/mg [Risso 2008]; 0.0004 µmol/min/mg (in mutant strain DLCR6 (cimA::Gm)) [Risso 2008]; 0.0004 µmol/min/mg (in mutant strain DLCR7 (tdcB::Kn cimA::Gm)) [Risso 2008]; 0.0074 µmol/min/mg (DL1 (wild type)) [Risso 2008]
Variants in Geobacter sulfurreducens: DLCR6 (cimA::Gm) (citramalate synthase knockout mutant) [Risso 2008]; DLCR7 (tdcB::Kn cimA::Gm) (double (ammonia-lyase (EC 4.3.1.19) and citramalate synthase) knockout mutant. DLCR5 (tdcB::Kn) a threonine ammonia-lyase knockout mutant (EC 4.3.1.19) is also constructed) [Risso 2008]; strain DL1 used to construct strains. Construction of mutants via single-step gene replacement. Mutants lacking both enzymes (citramalate synthase and threonine ammonia-lyase) are auxotrophs for isoleucine, whereas single mutants are capable of growth in the absence of isoleucine [Risso 2008]
Names used in Geobacter sulfurreducens: CimA [Risso 2008]; citramalate synthase [Risso 2008]; GSU1798 (represents a novel phylogenetic variant of the enzyme) [Risso 2008]

Protein in Leptospira interrogans: A0FDH8, A0FDI0, A0FDI2, A0FDI4, A0FDI6, A0FDI8, A0FDJ0 (A0FDH8: fragment; serovar Lai; A0FDI0: fragment; serovar Canicola; A0FDI2: fragment; serovar Pyrogenes; A0FDI4: fragment; serovar Autumnalis; A0FDI6: fragment; serovar Australis; A0FDI8: fragment; serovar Pomona; A0FDJ0: fragment; serovar Hebdomadis) [Zou 2007]
Substrates and products in Leptospira interrogans: acetate + pyruvate -> citramalate [Zou 2007]
Specific activity in Leptospira interrogans: 37.43 µmol/min/mg (in TES buffer (0.1 M, pH 7.5), at 37°C) [Zou 2007]; 44.35 µmol/min/mg (in TES buffer (0.1 M, pH 7.5), at 37°C) [Zou 2007]; 51.29 µmol/min/mg (in TES buffer (0.1 M, pH 7.5), at 37°C) [Zou 2007]; 53.68 µmol/min/mg (in TES buffer (0.1 M, pH 7.5), at 37°C) [Zou 2007]; 64.75 µmol/min/mg (in TES buffer (0.1 M, pH 7.5), at 37°C) [Zou 2007]; 76.46 µmol/min/mg (in TES buffer (0.1 M, pH 7.5), at 37°C) [Zou 2007]; 82.36 µmol/min/mg (in TES buffer (0.1 M, pH 7.5), at 37°C) [Zou 2007]
Names used in Leptospira interrogans: CimA [Zou 2007]; citramalate lyase [Zou 2007]

Protein in Leptospira biflexa: A0FDJ2, A0FDJ4 (A0FDJ2: fragment; serovar Monteralerio; A0FDJ4: fragment; serovar Patoc I) [Zou 2007]
Substrates and products in Leptospira biflexa: acetate + pyruvate -> citramalate [Zou 2007]
Specific activity in Leptospira biflexa: 33.14 µmol/min/mg (in TES buffer (0.1 M, pH 7.5), at 37°C) [Zou 2007]; 39.42 µmol/min/mg (in TES buffer (0.1 M, pH 7.5), at 37°C) [Zou 2007]
Names used in Leptospira biflexa: CimA [Zou 2007]; citramalate lyase [Zou 2007]

Protein in Leptospira meyeri: cimA (A1Z0Z6) (fragment; serovar Semaranga) [Zou 2007]
Substrates and products in Leptospira meyeri: acetate + pyruvate -> citramalate [Zou 2007]
Specific activity in Leptospira meyeri: 80.92 µmol/min/mg (in TES buffer (0.1 M, pH 7.5), at 37°C) [Zou 2007]
Names used in Leptospira meyeri: CimA [Zou 2007]; citramalate lyase [Zou 2007]

Protein in Methanocaldococcus jannaschii: studied in [Drevland 2007]
Substrates and products in Methanocaldococcus jannaschii: acetate + pyruvate -> citramalate [Drevland 2007]
Names used in Methanocaldococcus jannaschii: citramalate synthase [Drevland 2007]; CMS [Drevland 2007]

Protein in Clostridium tetanomorphum H1 / ATCC 15920: studied in [Barker 1967]
Substrates and products in Clostridium tetanomorphum H1 / ATCC 15920: acetate + pyruvate -> (+)-citramalate [Barker 1967]; citramalate -> acetate + pyruvate [Barker 1967]

Protein in Cereibacter sphaeroides: studied in [Filatova 2005]
Natural substrates and products in Cereibacter sphaeroides: acetate + pyruvate -> (+)-citramalate (enzyme of the citramalate cycle, acetate assimilation involves the operation of the citramalate cycle) [Filatova 2005]
Substrates and products in Cereibacter sphaeroides: acetate + pyruvate -> (+)-citramalate [Filatova 2005]

Protein in Geobacter sulfurreducens ATCC 51573 / DSM 12127: studied in [Risso 2008]
Natural substrates and products in Geobacter sulfurreducens ATCC 51573 / DSM 12127: acetate + pyruvate -> citramalate (citramalate synthase appears to have a high affinity for pyruvate, with 52.5% +/- 4.9% of the activity remaining when the pyruvate concentration is reduced from 1 mM to 0.1 mM) [Risso 2008]
Substrates and products in Geobacter sulfurreducens ATCC 51573 / DSM 12127: citramalate -> 2-oxobutanoate + ? [Risso 2008]

Natural substrates and products in Geobacter sulfurreducens DSM 12127: acetate + pyruvate -> citramalate (citramalate synthase appears to have a high affinity for pyruvate, with 52.5% +/- 4.9% of the activity remaining when the pyruvate concentration is reduced from 1 mM to 0.1 mM) [Risso 2008]
Substrates and products in Geobacter sulfurreducens DSM 12127: citramalate -> 2-oxobutanoate + ? [Risso 2008]

Protein in no activity in Clostridium kluyveri / no activity in Pseudomonas sp. / no activity in Saccharomyces cerevisiae: studied in [Barker 1967]

Protein in no activity in Escherichia coli: ATCC 4157 [Barker 1967]

References:
[Barker 1967] Barker, H.A. Citramalate lyase of Clostridium tetanomorphum (1967), Arch. Mikrobiol., 59, 4-12.
[Barker 1969] Barker, H.A. Citramalate pyruvate lyase (1969), Methods Enzymol., 13, 344-346.
[Buckel 1976] Buckel, W.; Bobi, A. The enzyme complex citramalate lyase from Clostridium tetanomorphum (1976), Eur. J. Biochem., 64, 255-262.
[Dimroth 1977a] Dimroth, P.; Buckel, W.; Loyal, R.; Eggerer, H. Isolation and function of the subunits of citramalate lyase and formation of hybrids with the subunits of citrate lyase (1977), Eur. J. Biochem., 80, 469-477.
[Dimroth 1977b] Dimroth, P.; Loyal, R. Structure of the prosthetic groups of citrate lyase and citramalate lyase (1977), FEBS Lett., 76, 280-283.
[Buckel 1975] Buckel, W.; Bobi, A. Substrate stereochemistry of the cleavage reaction in citramalate lyase (1975), Biochem. Soc. Trans., 3, 924-926.
[Filatova 2005] Filatova, L.V.; Berg, I.A.; Krasil'nikova, E.N.; Ivanovsky, R.N. A study of the mechanism of acetate assimilation in purple nonsulfur bacteria lacking the glyoxylate shunt: enzymes of the citramalate cycle in Rhodobacter sphaeroides (2005), Microbiology, 74, 270-278.
[Zou 2007] Zou, Y.; Guo, X.; Picardeau, M.; Xu, H.; Zhao, G. A comprehensive survey on isoleucine biosynthesis pathways in seven epidemic Leptospira interrogans reference strains of China (2007), FEMS Microbiol. Lett., 269, 90-96.
[Drevland 2007] Drevland, R.M.; Waheed, A.; Graham, D.E. Enzymology and evolution of the pyruvate pathway to 2-oxobutyrate in Methanocaldococcus jannaschii (2007), J. Bacteriol., 189, 4391-4400.
[Risso 2008] Risso, C.; Van Dien, S.J.; Orloff, A.; Lovley, D.R.; Coppi, M.V. Elucidation of an alternate isoleucine biosynthesis pathway in Geobacter sulfurreducens (2008), J. Bacteriol., 190, 2266-2274.